MNXR192832: galactan endo-1,6-beta-galactosidase

Reaction: D-galactose + beta-D-Galp-(1->6)-D-Galp = (3R,4S,5R,6R)-6-[[(2R,3R,4S,5R,6R)-3,4,5-Trihydroxy-6-[[(2R,3R,4S,5R,6R)-3,4,5-trihydroxy-6-(hydroxymethyl)oxan-2-yl]oxymethyl]oxan-2-yl]oxymethyl]oxane-2,3,4,5-tetrol + H2O
Mass and charge balanced.
EC numbers: 3.2.1.164 (galactan endo-1,6-beta-galactosidase)

The same reaction in each source database:
- MetaCyc RXN-21049: beta-Gal-(1->6)-beta-Gal-(1->6)-Gal + H2O => D-galactopyranose + beta-D-galactopyranosyl-(1->6)-D-galactopyranose
